Lipid IV(A) biosynthesis in Proteus mirabilis

Class: Glycolipid biosynthesis

Sub-pathway: lipid IV(A) from (3R)-3-hydroxytetradecanoyl-[acyl-carrier-protein] and UDP-N-acetyl-alpha-D-glucosamine
Step 1 of 6: Acyl-[acyl-carrier-protein]--UDP-N-acetylglucosamine O-acyltransferase, gene lpxA, UniProt P72215, EC 2.3.1.129
  a (3R)-hydroxyacyl-[ACP] + UDP-N-acetyl-alpha-D-glucosamine = a UDP-3-O-[(3R)-3-hydroxyacyl]-N-acetyl-alpha-D-glucosamine + holo-[ACP] [RHEA:67812]
  Location: Cytoplasm
  Function: Involved in the biosynthesis of lipid A, a phosphorylated glycolipid that anchors the lipopolysaccharide to the outer membrane of the cell.
  Evidence for the pathway: by sequence model
Step 5 of 6: Lipid-A-disaccharide synthase, gene lpxB, UniProt P72216, EC 2.4.1.182
  2-N,3-O-bis[(3R)-3-hydroxytetradecanoyl]-alpha-D-glucosaminyl 1-phosphate + UDP-2-N,3-O-bis[(3R)-3-hydroxytetradecanoyl]-alpha-D-glucosamine = lipid A disaccharide (E. coli) + UDP + H(+) [RHEA:22668]
  a lipid X + a UDP-2-N,3-O-bis[(3R)-3-hydroxyacyl]-alpha-D-glucosamine = a lipid A disaccharide + UDP + H(+) [RHEA:67828]
  Function: Condensation of UDP-2,3-diacylglucosamine and 2,3-diacylglucosamine-1-phosphate to form lipid A disaccharide, a precursor of lipid A, a phosphorylated glycolipid that anchors the lipopolysaccharide to the outer membrane of the cell.
